Organism: Vibrio salmonicida LFI1238
Source: RegPrecise 3
Regulator type: RNA regulatory element
Size: 16 genes in 3 operons
Method: comparative genomics reconstruction; positions are relative to the first gene's start codon

Regulated operons:
Operon thiD-thiZ-thiX-thiY-tenA-thiM-thiE2
  Element: GGCATTAGTCGGGGA... at -197 (score 72.9)
  thiD (VSAL_II0486): Phosphomethylpyrimidine kinase (EC 2.7.4.7)
  thiZ (VSAL_II0487): Hydroxymethylpyrimidine ABC transporter, ATPase component
  thiX (VSAL_II0488): Hydroxymethylpyrimidine ABC transporter, transmembrane component
  thiY (VSAL_II0489): Hydroxymethylpyrimidine ABC transporter, substrate-binding component
  tenA (VSAL_II0490): Thiaminase II (EC 3.5.99.2)
  thiM (VSAL_II0491): Hydroxyethylthiazole kinase (EC 2.7.1.50)
  thiE2 (VSAL_II0492): Thiamin-phosphate pyrophosphorylase (EC 2.5.1.3)
Operon thiC-thiE-thiF-thiS-thiG-thiH
  Element: GAAACTTGTCGGAGT... at -271 (score 77.7)
  thiC (VSAL_I2983): Thiamin biosynthesis protein ThiC
  thiE (VSAL_I2984): Thiamin-phosphate pyrophosphorylase (EC 2.5.1.3)
  thiF (VSAL_I2985): Sulfur carrier protein adenylyltransferase ThiF
  thiS (VSAL_I2986): Sulfur carrier protein ThiS
  thiG (VSAL_I2987): Thiazole biosynthesis protein ThiG
  thiH (VSAL_I2988): Thiazole biosynthesis protein ThiH
Operon thiB-thiP-thiQ
  Element: GCCTCTCATCGGGGA... at -164 (score 59.4)
  thiB (VSAL_I0349): Thiamin ABC transporter, substrate-binding component
  thiP (VSAL_I0350): Thiamin ABC transporter, transmembrane component
  thiQ (VSAL_I0351): Thiamin ABC transporter, ATPase component

Regulon: TPP regulon
Biological process: Thiamine biosynthesis
Effector: Thiamine pyrophosphate
Regulator family: RF00059
Regulog: TPP - Vibrionales
